Negative feedback regulation of TGF beta superfamily signaling pathway by R-smad degradation ( TGF-beta_super_family_signaling_pathway(canonical) )

Organism: Homo sapiens
Source: INOH (Pathway Commons 12) MI0018344

Contains the pathways:
- TGF beta receptor complex degradation signaling ( TGF-beta_super_family_signaling_pathway(canonical) )

PMID: 11278251

Members (sub-pathways included) (48): ACVR1, ACVR1B, ACVR2A, ACVR2B, ACVRL1, AMHR2, BMPR1A, BMPR1B, BMPR2, PSMA1, PSMA2, PSMA3, PSMA4, PSMA5, PSMA6, PSMA7, PSMB1, PSMB10, PSMB2, PSMB3, PSMB4, PSMB5, PSMB6, PSMB7, PSMB8, PSMB9, PSMC1, PSMC2, PSMC3, PSMC4, PSMC5, PSMD1, PSMD10, PSMD11, PSMD12, PSMD13, PSMD2, PSMD3, PSMD4, PSMD5, PSMD6, PSMD7, PSMD8, PSMD9, SMAD7, SMURF1, TGFBR1, TGFBR2